One subsystem of Bordbar2011_TissueSpecific-Hepatocyte_MetabolicNetwork (BioModels MODEL1111070001), a genome-scale metabolic model of Homo sapiens: 7 reactions and 11 genes.

1. Ferrochelatase, mitochondrial, EC 4.99.1.1
   Fe2+ + Protoporphyrin => H+ + Protoheme  (mitochondrion)
   Genes: NM_001012515.1 or NM_000140.2

2. porphobilinogen synthase, EC 4.2.1.24
   2 5-Amino-4-oxopentanoate => H+ + 2 H2O + Porphobilinogen  (cytoplasm)
   Genes: NM_000031.4 or NM_001003945.1

3. hydroxymethylbilane synthase, EC 2.5.1.61, 4.3.1.8
   H2O + 4 Porphobilinogen => Hydroxymethylbilane + 4 Ammonium  (cytoplasm)
   Genes: NM_000190.3 or NM_001024382.1

4. uroporphyrinogen-III synthase, EC 4.2.1.75
   Hydroxymethylbilane => H2O + Uroporphyrinogen III  (cytoplasm)
   Genes: NM_000375.1

5. uroporphyrinogen decarboxylase (uroporphyrinogen III), EC 4.1.1.37
   4 H+ + Uroporphyrinogen III => 4 CO2 + Coproporphyrinogen III  (cytoplasm)
   Genes: NM_000374.3

6. coproporphyrinogen oxidase, EC 1.3.3.3
   Coproporphyrinogen III + 2 H+ + O2 => 2 CO2 + 2 H2O + Protoporphyrinogen IX  (cytoplasm)
   Genes: NM_000097.4

7. protoporphyrinogen oxidase, EC 1.3.3.4
   1.5 O2 + Protoporphyrinogen IX => 3 H2O + Protoporphyrin  (cytoplasm)
   Genes: NM_000309.3 or NM_001122764.1

Genes: NM_000097.4, NM_001012515.1, NM_000140.2, NM_000190.3, NM_001024382.1, NM_000031.4, NM_001003945.1, NM_000309.3, NM_001122764.1, NM_000375.1, NM_000374.3

Subsystem: Heme Biosynthesis